Pramocaine
KEGG drug group DG00300

Members
- D08407  Pramocaine (INN)
- D00739  Pramoxine hydrochloride (USP)

Comment
- ATC code: C05AD07 D04AB07
